MCM1 regulon
Saccharomyces cerevisiae S288C, Gene Ontology annotations (SGD)

Regulator gene: S000004646, transcription factor MCM1

Targets (2):
- SNF5 (S000000493), Snf5p: target of DNA-binding transcription factor activity, RNA polymerase II-specific, physical interaction, PMID 19233144
- SNF6 (S000001017), Snf6p: target of DNA-binding transcription factor activity, RNA polymerase II-specific, physical interaction, PMID 19233144
